Organism: Macaca fuscata fuscata (Japanese macaque)

Member: Cytochrome P450 1A2, gene CYP1A2, UniProt Q4H4C3, EC 1.14.14.1, 4.2.1.152
  an organic molecule + reduced [NADPH--hemoprotein reductase] + O2 => an alcohol + oxidized [NADPH--hemoprotein reductase] + H2O + H(+) [RHEA:17149]
  17beta-estradiol + reduced [NADPH--hemoprotein reductase] + O2 => 2-hydroxy-17beta-estradiol + oxidized [NADPH--hemoprotein reductase] + H2O + H(+) [RHEA:47212]
  17beta-estradiol + reduced [NADPH--hemoprotein reductase] + O2 => 4-hydroxy-17beta-estradiol + oxidized [NADPH--hemoprotein reductase] + H2O + H(+) [RHEA:47280]
  estrone + reduced [NADPH--hemoprotein reductase] + O2 => 2-hydroxyestrone + oxidized [NADPH--hemoprotein reductase] + H2O + H(+) [RHEA:47208]
  estrone + reduced [NADPH--hemoprotein reductase] + O2 => 4-hydroxyestrone + oxidized [NADPH--hemoprotein reductase] + H2O + H(+) [RHEA:47292]
  cholesterol + reduced [NADPH--hemoprotein reductase] + O2 => 25-hydroxycholesterol + oxidized [NADPH--hemoprotein reductase] + H2O + H(+) [RHEA:50256]
  all-trans-retinol + reduced [NADPH--hemoprotein reductase] + O2 => all-trans-retinal + oxidized [NADPH--hemoprotein reductase] + 2 H2O + H(+) [RHEA:42092]
  all-trans-retinal + reduced [NADPH--hemoprotein reductase] + O2 => all-trans-retinoate + oxidized [NADPH--hemoprotein reductase] + H2O + 2 H(+) [RHEA:42088]
  (5Z,8Z,11Z,14Z)-eicosatetraenoate + reduced [NADPH--hemoprotein reductase] + O2 => (14R,15S)-epoxy-(5Z,8Z,11Z)-eicosatrienoate + oxidized [NADPH--hemoprotein reductase] + H2O + H(+) [RHEA:49860]
  (5Z,8Z,11Z,14Z)-eicosatetraenoate + reduced [NADPH--hemoprotein reductase] + O2 => (14S,15R)-epoxy-(5Z,8Z,11Z)-eicosatrienoate + oxidized [NADPH--hemoprotein reductase] + H2O + H(+) [RHEA:49856]
  (5Z,8Z,11Z,14Z,17Z)-eicosapentaenoate + reduced [NADPH--hemoprotein reductase] + O2 => (17R,18S)-epoxy-(5Z,8Z,11Z,14Z)-eicosatetraenoate + oxidized [NADPH--hemoprotein reductase] + H2O + H(+) [RHEA:39779]
  (4Z,7Z,10Z,13Z,16Z,19Z)-docosahexaenoate + reduced [NADPH--hemoprotein reductase] + O2 => (19R,20S)-epoxy-(4Z,7Z,10Z,13Z,16Z)-docosapentaenoate + oxidized [NADPH--hemoprotein reductase] + H2O + H(+) [RHEA:52120]
  (5S)-hydroperoxy-(6E,8Z,11Z,14Z)-eicosatetraenoate => 5-oxo-(6E,8Z,11Z,14Z)-eicosatetraenoate + H2O [RHEA:48632]
  (12S)-hydroperoxy-(5Z,8Z,10E,14Z)-eicosatetraenoate => 12-oxo-(5Z,8Z,10E,14Z)-eicosatetraenoate + H2O [RHEA:37947]
  (15S)-hydroperoxy-(5Z,8Z,11Z,13E)-eicosatetraenoate => 15-oxo-(5Z,8Z,11Z,13E)-eicosatetraenoate + H2O [RHEA:48636]
  (13S)-hydroperoxy-(9Z,11E)-octadecadienoate => 13-oxo-(9Z,11E)-octadecadienoate + H2O [RHEA:48716]
  (5Z,8Z,11Z,14Z)-eicosatetraenoate + reduced [NADPH--hemoprotein reductase] + O2 => 13-hydroxy-(5Z,8Z,11Z,14Z)-eicosatetraenoate + oxidized [NADPH--hemoprotein reductase] + H2O + H(+) [RHEA:52292]
  (5Z,8Z,11Z,14Z)-eicosatetraenoate + reduced [NADPH--hemoprotein reductase] + O2 => 19-hydroxy-(5Z,8Z,11Z,14Z)-eicosatetraenoate + oxidized [NADPH--hemoprotein reductase] + H2O + H(+) [RHEA:39759]
  (9Z,12Z)-octadecadienoate + reduced [NADPH--hemoprotein reductase] + O2 => 11-hydroxy-(9Z,12Z)-octadecadienoate + oxidized [NADPH--hemoprotein reductase] + H2O + H(+) [RHEA:52284]
  Cofactors: heme
  Location: Endoplasmic reticulum membrane; Peripheral membrane protein. Microsome membrane; Peripheral membrane protein
  Function: A cytochrome P450 monooxygenase involved in the metabolism of various endogenous substrates, including fatty acids, steroid hormones and vitamins. Mechanistically, uses molecular oxygen inserting one oxygen atom into a substrate, and reducing the second into a water molecule, with two electrons provided by NADPH via cytochrome P450 reductase (NADPH--hemoprotein reductase). Catalyzes the hydroxylation of carbon-hydrogen bonds. Exhibits high catalytic activity for the formation of hydroxyestrogens from estrone (E1) and 17beta-estradiol (E2), namely 2-hydroxy E1 and E2. Metabolizes cholesterol toward 25-hydroxycholesterol, a physiological regulator of cellular cholesterol homeostasis. May act as a major enzyme for all-trans retinoic acid biosynthesis in the liver. Catalyzes two successive oxidative transformation of all-trans retinol to all-trans retinal and then to the active form all-trans retinoic acid. Primarily catalyzes stereoselective epoxidation of the last double bond of polyunsaturated fatty acids (PUFA), displaying a strong preference for the (R,S) stereoisomer. Catalyzes bisallylic hydroxylation and omega-1 hydroxylation of PUFA. May also participate in eicosanoids metabolism by converting hydroperoxide species into oxo metabolites (lipoxygenase-like reaction, NADPH-independent). Plays a role in the oxidative metabolism of xenobiotics. Catalyzes the N-hydroxylation of heterocyclic amines and the O-deethylation of phenacetin. Metabolizes caffeine via N3-demethylation.
  Evidence for the pathway: by similarity

Pathway: arachidonate metabolism (lipid metabolism) in Macaca fuscata fuscata (Japanese macaque).
